THAP1 (THAP domain containing, apoptosis associated protein 1)
Signalling relations curated in SPIKE. Organism: Homo sapiens.

- Interacts with: THAP1 (Y2H) [PMID 16189514]; THAP1 (Y2H) [PMID 16189514]; U2AF2 (IP) [PMID 16189514, 16713569]; AP2B1 (IP) [PMID 16189514, 16713569]; POLR2M (IP) [PMID 16713569]; GCOM1 (Y2H) [PMID 16189514]; ZNF408 (IP) [PMID 16189514, 16713569]; QKI (IP) [PMID 16713569]; PHF1 (IP) [PMID 16189514, 16713569]; NUP62 (IP) [PMID 16189514, 16713569]; ZCCHC10 (IP) [PMID 16189514, 16713569]; STRBP (IP) [PMID 16189514, 16713569]; DVL2 (IP) [PMID 16189514, 16713569]; RALYL (Y2H) [PMID 16189514]; FXR2 (IP) [PMID 16189514, 16713569]